pyrimidine ribonucleosides salvage III in Acinetobacter baylyi ADP1
Subsystem of OptFlux repository model iAbaylyiV4, a genome-scale metabolic model of Acinetobacter baylyi ADP1. It holds 1 reaction and 1 gene.
The model file names no subsystems; reactions are grouped by the subsystem or pathway that their identifiers have in BiGG, VMH, KEGG or MetaCyc, so a group may be only a fragment of its pathway.

reaction | equation | compartment | EC | gene rule | PMID
cytidine hydrolase | cytidine + h2o => ribose + cytosine | cytosol | - | ACIAD_RS10910 | -